Bcl-2 as an attractive target for modulating different modes of cell death in cancer therapy due to close communications with mediators of apoptosis, programmed necrosis, and autophagy
Regulated cell death pathways: New twists in modulation of BCL2 family function. Nidhish Sasi, et al. Mol Cancer Ther. ;8(6):1421-1429. PMC3091595, F2

Bcl-2 as an attractive target for modulating different modes of cell death in cancer therapy due to close communications with mediators of apoptosis, programmed necrosis, and autophagy. Sharing the common upstream TNF receptor, apoptosis and programmed necrosis seem to diverge when programmed necrosis protein RIP and pro-apoptotic caspase-8 compete to bind the adaptor molecule FADD for their activation. Bcl-2 is also shown here to block the VDAC and consequent disruption of mitochondrial permeability necessary for the release of programmed necrosis factors. On the other hand, Bcl-2 induces VEGF and NF-κB production that can suppress programmed necrosis. Downstream of caspase-8 lies the apoptotic pathway involving Bid and Bax oligomerization and consequent permeabilization of the mitochondrial membrane for cytochrome c release. Bcl-2 here acts to suppress the effects of Bid and Bax. Lastly, autophagy is activated when the inhibitory binding of Bcl-2 to Beclin 1 is relieved either by BH3-domain proteins or JNK phosphorylation of Bcl-2.

Candidate Homo sapiens genes, from OCR of the figure and alias matching: TRADD, FADD, BID, BAX, ENDOG
